MNXR192522: geranylgeranyl-diphosphate diphosphate-lyase [cyclizing, (-)-spiroviolene-forming]

Reaction: Spiroviolene + diphosphate = (2E,6E,10E)-geranylgeranyl diphosphate
Mass and charge balanced.
Compounds:
- Spiroviolene (MNXM1108568; chebi:219424), C20H32, charge 0, SMILES C[C@@H]1CC[C@@H](C)C12CC[C@@H]1C2=C[C@@]2(C)CCC(C)(C)[C@@H]12
- diphosphate (MNXM11; chebi:33019), HO7P2, charge -3, SMILES [H]OP(=O)([O-])OP(=O)([O-])[O-]
- (2E,6E,10E)-geranylgeranyl diphosphate (MNXM728266; chebi:58756), C20H33O7P2, charge -3, SMILES CC(C)=CCC/C(C)=C/CC/C(C)=C/CC/C(C)=C/COP(=O)([O-])OP(=O)([O-])[O-]
EC numbers: 4.2.3.158 ((-)-spiroviolene synthase)

The same reaction in each source database:
- KEGG R11823 (geranylgeranyl-diphosphate diphosphate-lyase [cyclizing, (-)-spiroviolene-forming]): Geranylgeranyl diphosphate <=> (-)-Spiroviolene + Diphosphate
- MetaCyc RXN-18785: geranylgeranyl diphosphate => (-)-spiroviolene + diphosphate
- ModelSEED rxn40538: Geranylgeranyl diphosphate = PPi + H+ + (-)-spiroviolene
